SKI6 (SGD:S000003427)
GO-CAM causal activity model. Organism: Saccharomyces cerevisiae S288C.

Annotated activities:
- SKI6 acts in nuclear mRNA surveillance [mutant phenotype: PMID 11030620]
- SKI6 acts in rRNA catabolic process [mutant phenotype: PMID 10508172]
- SKI6 acts in TRAMP-dependent tRNA surveillance pathway [direct assay: PMID 15828860]
- SKI6 acts in U1 snRNA 3'-end processing [mutant phenotype: PMID 10508172]
- SKI6 acts in U4 snRNA 3'-end processing [genetic interaction: PMID 10508172]
- SKI6 acts in nuclear-transcribed mRNA catabolic process [mutant phenotype: PMID 9482746]
- SKI6 acts in nuclear polyadenylation-dependent CUT catabolic process [mutant phenotype: PMID 18591258]
- SKI6 acts in U5 snRNA 3'-end processing [genetic interaction: PMID 10508172]
- SKI6 acts in exonucleolytic trimming to generate mature 3'-end of 5.8S rRNA from tricistronic rRNA transcript (SSU-rRNA, 5.8S rRNA, LSU-rRNA) [mutant phenotype: PMID 10508172]
- SKI6 has no recorded molecular function [no data found: GO_REF:0000015]
- SKI6 acts in nuclear-transcribed mRNA catabolic process, 3'-5' exonucleolytic nonsense-mediated decay [mutant phenotype: PMID 12881429]
- SKI6 acts in poly(A)-dependent snoRNA 3'-end processing [mutant phenotype: PMID 10611222]
Other statements:
- SKI6 (part of cytoplasmic exosome (RNase complex)) [direct assay: PMID 10465791]
- SKI6 (part of nuclear exosome (RNase complex)) [direct assay: PMID 10465791]
- cytoplasmic exosome (RNase complex)
- exonucleolytic trimming to generate mature 3'-end of 5.8S rRNA from tricistronic rRNA transcript (SSU-rRNA, 5.8S rRNA, LSU-rRNA)
- nuclear exosome (RNase complex)